Possible Homo sapiens genes, matched automatically to the figure's text: EGFR, EGF, KRAS, MEG3, HOTAIR, PTENP1, APC, CTNNB1, PTEN, MDM2, H19, CCAT2, PVT1, MALAT1, ZEB2, ZEB1, HNRNPK, MTOR, CDH1, CRNDE

Caption: Involvement of lncRNAs in the “adenoma-carcinoma sequence”, multi-step model of CRC pathogenesis. LncRNAs participate in many signaling pathways involved in the pathogenesis of CRC, including the activation of Wnt/β-catenin signaling pathway, activation of EGFR/IGF-IR signaling pathway (KRAS and PI3K pathways), activation of TGF-β)/Smad signaling pathway, suppression of the p53 signaling pathway, and activation of EMT program.
Paper: Long non-coding RNAs in Colorectal Cancer: Progression and Future Directions. Yongzhi Yang, et al. J Cancer. 2017;8(16):3212-3225. PMC5665037, Figure 2
Pathway figure: Involvement of lncRNAs in the “adenoma-carcinoma sequence”, multi-step model of CRC pathogenesis
